# SIM2 (SIM bHLH transcription factor 2)

Organism: Homo sapiens
Source: OmniPath curated transcription factor targets

Targets, with the resources that list them (3):
- BCL2 (BCL2 apoptosis regulator): CollecTRI, DoRothEA, TRRUST; PMID 21729534
- PRKN (parkin RBR E3 ubiquitin protein ligase): CollecTRI, DoRothEA, TRRUST; PMID 15963499
- CASP3 (caspase 3): CollecTRI, DoRothEA, TRRUST; PMID 21729534
